SUPT3H (suppressor of Ty 3 homolog (S. cerevisiae))
Signalling relations curated in SPIKE. Organism: Homo sapiens.

- Member of: PCAF (complex); TFTC (complex); STAGA (complex)
- Interacts with: BRCA1 (Y2H) [PMID 17145710]